epigallocatechin gallate (part 2 of 2)
Mus musculus, Comparative Toxicogenomics Database, MeSH C045651

- epigallocatechin gallate inhibits the reaction [Paraquat results in increased expression of TNF mRNA] (PMID 27890776)
- epigallocatechin gallate inhibits the reaction [Paraquat results in increased expression of TNF protein] (PMID 27890776)
- epigallocatechin gallate inhibits the reaction [sodium arsenite results in increased expression of TNF protein] (PMID 28365685)
- epigallocatechin gallate inhibits the reaction [Toluene 2,4-Diisocyanate results in increased expression of TNF protein] (PMID 16516891)
- epigallocatechin gallate inhibits the reaction [Paraquat results in increased expression of TRAF6 protein] (PMID 27890776)
- [epigallocatechin gallate co-treated with Polylactic Acid-Polyglycolic Acid Copolymer analog] inhibits the reaction [9,10-Dimethyl-1,2-benzanthracene results in increased expression of TRP53 mRNA] (PMID 23717041)
- epigallocatechin gallate inhibits the reaction [9,10-Dimethyl-1,2-benzanthracene results in increased expression of TRP53 mRNA] (PMID 23717041)
- epigallocatechin gallate promotes the reaction [Benzo(a)pyrene results in increased expression of TRP53 mRNA] (PMID 18656336)
- epigallocatechin gallate results in increased expression of and results in increased phosphorylation of TRP53 protein (PMID 34600025)
- epigallocatechin gallate affects the expression of and affects the activity of TXN protein (PMID 25585349)
- epigallocatechin gallate affects the expression of and affects the activity of TXNRD1 protein (PMID 25585349)
- epigallocatechin gallate inhibits the reaction [Pyruvaldehyde results in increased expression of VEGFA protein] (PMID 22101032)
- [epigallocatechin gallate co-treated with Polylactic Acid-Polyglycolic Acid Copolymer analog] inhibits the reaction [9,10-Dimethyl-1,2-benzanthracene results in decreased expression of XRCC1 mRNA] (PMID 23717041)
- epigallocatechin gallate inhibits the reaction [9,10-Dimethyl-1,2-benzanthracene results in decreased expression of XRCC1 mRNA] (PMID 23717041)
- [epigallocatechin gallate co-treated with Polylactic Acid-Polyglycolic Acid Copolymer analog] inhibits the reaction [9,10-Dimethyl-1,2-benzanthracene results in decreased expression of XRCC3 mRNA] (PMID 23717041)
- epigallocatechin gallate inhibits the reaction [9,10-Dimethyl-1,2-benzanthracene results in decreased expression of XRCC3 mRNA] (PMID 23717041)

Effects on cell and tissue processes:
- epigallocatechin gallate inhibits the reaction [Formaldehyde affects adult behavior] (PMID 30395894)
- epigallocatechin gallate affects the reaction [Diethylnitrosamine results in decreased apoptotic process], in Tongue (PMID 27058323)
- epigallocatechin gallate inhibits the reaction [Lipopolysaccharides results in increased apoptotic process], in Endometrium (PMID 36056792)
- epigallocatechin gallate results in increased apoptotic process, in Skin (PMID 12205293)
- epigallocatechin gallate results in increased apoptotic process, in Liver (PMID 29175576)
- epigallocatechin gallate results in increased apoptotic process, in Heart (PMID 34600025)
- epigallocatechin gallate affects cardiac muscle cell development, in Myocardium (PMID 34600025)
- epigallocatechin gallate inhibits the reaction [sodium arsenite results in increased CD8-positive, alpha-beta cytotoxic T cell differentiation], in Thymus Gland, Thymocytes (PMID 28365685)
- epigallocatechin gallate inhibits the reaction [Formaldehyde results in increased cell death], in CA1 Region, Hippocampal, Neurons (PMID 30395894)
- epigallocatechin gallate inhibits the reaction [Formaldehyde results in increased cell death], in Cerebral Cortex, Neurons (PMID 30395894)
- epigallocatechin gallate inhibits the reaction [Diethylnitrosamine results in increased cell population proliferation], in Tongue (PMID 27058323)
- epigallocatechin gallate inhibits the reaction [Diethylnitrosamine results in increased cell population proliferation], in Liver (PMID 27058323)
- epigallocatechin gallate results in decreased cell population proliferation, in Endometrium (PMID 35863485)
- epigallocatechin gallate affects cellular response to DNA damage stimulus, in Liver, Mitochondria (PMID 25955525)
- [epigallocatechin gallate co-treated with Polylactic Acid-Polyglycolic Acid Copolymer analog] inhibits the reaction [9,10-Dimethyl-1,2-benzanthracene results in increased cellular response to DNA damage stimulus], in Skin (PMID 23717041)
- epigallocatechin gallate inhibits the reaction [9,10-Dimethyl-1,2-benzanthracene results in increased cellular response to DNA damage stimulus], in Skin (PMID 23717041)
- epigallocatechin gallate inhibits the reaction [[sodium arsenite results in increased abundance of Arsenic] which results in increased cellular response to DNA damage stimulus], in Liver (PMID 31350662)
- epigallocatechin gallate inhibits the reaction [[sodium arsenite results in increased abundance of Arsenic] which results in increased cellular response to DNA damage stimulus], in Kidney (PMID 31350662)
- epigallocatechin gallate inhibits the reaction [[sodium arsenite results in increased abundance of Arsenic] which results in increased cellular response to DNA damage stimulus], in Lymphocytes (PMID 31350662)
- epigallocatechin gallate inhibits the reaction [[1,3-dichloro-2-propanol affects cholesterol metabolic process] which results in decreased abundance of Cholesterol, HDL], in Serum (PMID 30092300)
- epigallocatechin gallate inhibits the reaction [[1,3-dichloro-2-propanol affects cholesterol metabolic process] which results in increased abundance of Cholesterol], in Serum (PMID 30092300)
- epigallocatechin gallate inhibits the reaction [[1,3-dichloro-2-propanol affects cholesterol metabolic process] which results in increased abundance of Cholesterol], in Liver (PMID 30092300)
- epigallocatechin gallate inhibits the reaction [[1,3-dichloro-2-propanol affects cholesterol metabolic process] which results in increased abundance of Cholesterol, LDL], in Serum (PMID 30092300)
- epigallocatechin gallate inhibits the reaction [Alloxan affects cholesterol metabolic process], in Serum (PMID 36309138)
- epigallocatechin gallate affects collagen biosynthetic process, in Heart (PMID 34600025)
- epigallocatechin gallate affects detection of oxidative stress, in Liver, Mitochondria (PMID 25955525)
- epigallocatechin gallate inhibits the reaction [[mono-(2-ethylhexyl)phthalate results in increased detection of oxidative stress] which results in increased abundance of Reactive Oxygen Species], in Spermatogonia, Cell Line, Transformed (PMID 37286014)
- epigallocatechin gallate inhibits the reaction [[mono-(2-ethylhexyl)phthalate results in increased detection of oxidative stress] which results in increased abundance of Reactive Oxygen Species], in Spermatocytes, Cell Line (PMID 37286014)
- Hydrogen Peroxide inhibits the reaction [epigallocatechin gallate inhibits the reaction [[mono-(2-ethylhexyl)phthalate results in increased detection of oxidative stress] which results in increased abundance of Reactive Oxygen Species]], in Spermatocytes, Cell Line (PMID 37286014)
- Hydrogen Peroxide inhibits the reaction [epigallocatechin gallate inhibits the reaction [[mono-(2-ethylhexyl)phthalate results in increased detection of oxidative stress] which results in increased abundance of Reactive Oxygen Species]], in Spermatogonia, Cell Line, Transformed (PMID 37286014)
- epigallocatechin gallate inhibits the reaction [Alloxan affects glucose homeostasis], in Plasma (PMID 36309138)
- [Sodium Glutamate co-treated with gallocatechol co-treated with Catechin co-treated with epigallocatechin gallate co-treated with epicatechin gallate co-treated with gallocatechol co-treated with gallocatechin gallate] affects glucuronosyltransferase activity, in Intestine, Small (PMID 25663641)
- epigallocatechin gallate inhibits the reaction [epigallocatechin gallate results in decreased glutathione biosynthetic process], in Liver (PMID 25528115)
- epigallocatechin gallate inhibits the reaction [Formaldehyde results in decreased glutathione biosynthetic process], in Brain (PMID 30395894)
- epigallocatechin gallate inhibits the reaction [sodium arsenate results in decreased glutathione biosynthetic process], in Testis (PMID 29040955)
- epigallocatechin gallate results in decreased glutathione biosynthetic process, in Liver (PMID 25528115, 29175576)
- epigallocatechin gallate inhibits the reaction [sodium arsenite affects glutathione metabolic process], in Cells (PMID 28365685)
- epigallocatechin gallate inhibits the reaction [[sodium arsenite affects glutathione metabolic process] which results in decreased abundance of Glutathione], in Cells (PMID 28365685)
- epigallocatechin gallate inhibits the reaction [[[sodium arsenite results in increased abundance of Arsenic] which affects glutathione metabolic process] which results in decreased abundance of Glutathione], in Liver (PMID 31350662)
- epigallocatechin gallate inhibits the reaction [[[sodium arsenite results in increased abundance of Arsenic] which affects glutathione metabolic process] which results in decreased abundance of Glutathione], in Kidney (PMID 31350662)
- [[sodium arsenite results in increased abundance of Arsenic] which co-treated with epigallocatechin gallate] affects glutathione metabolic process, in Liver (PMID 33410021)
- [[sodium arsenite results in increased abundance of Arsenic] which co-treated with epigallocatechin gallate] affects glutathione metabolic process, in Kidney (PMID 33410021)
- [[sodium arsenite results in increased abundance of Arsenic] which co-treated with epigallocatechin gallate] affects glutathione metabolic process, in Testis (PMID 33410021)
- [[sodium arsenite results in increased abundance of Arsenic] which co-treated with epigallocatechin gallate] affects glutathione metabolic process, in Brain (PMID 33410021)
- [[[sodium arsenite results in increased abundance of Arsenic] which co-treated with epigallocatechin gallate] affects glutathione metabolic process] which results in increased abundance of Glutathione, in Liver (PMID 33410021)
- [[[sodium arsenite results in increased abundance of Arsenic] which co-treated with epigallocatechin gallate] affects glutathione metabolic process] which results in increased abundance of Glutathione, in Kidney (PMID 33410021)
- [[[sodium arsenite results in increased abundance of Arsenic] which co-treated with epigallocatechin gallate] affects glutathione metabolic process] which results in increased abundance of Glutathione, in Testis (PMID 33410021)
- [[[sodium arsenite results in increased abundance of Arsenic] which co-treated with epigallocatechin gallate] affects glutathione metabolic process] which results in increased abundance of Glutathione, in Brain (PMID 33410021)
- epigallocatechin gallate affects glutathione peroxidase activity, in Liver, Mitochondria (PMID 25955525)
- epigallocatechin gallate results in decreased glutathione peroxidase activity, in Liver (PMID 25585349, 29175576)
- epigallocatechin gallate inhibits the reaction [[sodium arsenite results in increased abundance of Arsenic] which results in decreased glutathione transferase activity], in Kidney (PMID 31350662, 33410021)
- epigallocatechin gallate inhibits the reaction [[sodium arsenite results in increased abundance of Arsenic] which results in decreased glutathione transferase activity], in Liver (PMID 31350662)
- [[sodium arsenite results in increased abundance of Arsenic] which co-treated with epigallocatechin gallate] results in increased glutathione transferase activity, in Liver (PMID 33410021)
- [[sodium arsenite results in increased abundance of Arsenic] which co-treated with epigallocatechin gallate] results in increased glutathione transferase activity, in Lung (PMID 33410021)
- [[sodium arsenite results in increased abundance of Arsenic] which co-treated with epigallocatechin gallate] results in increased glutathione transferase activity, in Testis (PMID 33410021)
- [[sodium arsenite results in increased abundance of Arsenic] which co-treated with epigallocatechin gallate] results in increased glutathione transferase activity, in Brain (PMID 33410021)
- epigallocatechin gallate results in increased hydrogen peroxide biosynthetic process, in Brain, Mitochondria (PMID 23009399)
- epigallocatechin gallate inhibits the reaction [Formaldehyde results in increased inflammatory response], in Brain (PMID 30395894)
- epigallocatechin gallate results in increased inflammatory response, in Liver (PMID 29175576)
- epigallocatechin gallate results in increased inflammatory response, in Endometrium (PMID 35863485)
- [epigallocatechin gallate results in increased inflammatory response] which results in increased neutrophil migration, in Uterus (PMID 35863485)
- epigallocatechin gallate inhibits the reaction [Formaldehyde affects learning] (PMID 30395894)
- epigallocatechin gallate inhibits the reaction [Paraquat results in increased leukocyte migration involved in inflammatory response], in Lung (PMID 27890776)
- epigallocatechin gallate inhibits the reaction [Paraquat results in increased lipid catabolic process], in Lung (PMID 27890776)
- epigallocatechin gallate inhibits the reaction [sodium arsenate results in increased lipid catabolic process], in Testis (PMID 29040955)
- epigallocatechin gallate inhibits the reaction [[[sodium arsenite results in increased abundance of Arsenic] which affects lipid catabolic process] which results in increased abundance of Lipid Peroxides], in Liver (PMID 31350662)
- epigallocatechin gallate inhibits the reaction [[[sodium arsenite results in increased abundance of Arsenic] which affects lipid catabolic process] which results in increased abundance of Lipid Peroxides], in Kidney (PMID 31350662)
- epigallocatechin gallate results in increased lipid catabolic process, in Liver (PMID 29175576)
- [[sodium arsenite results in increased abundance of Arsenic] which co-treated with epigallocatechin gallate] affects lipid catabolic process, in Kidney (PMID 33410021)
- [[sodium arsenite results in increased abundance of Arsenic] which co-treated with epigallocatechin gallate] affects lipid catabolic process, in Lung (PMID 33410021)
- [[[sodium arsenite results in increased abundance of Arsenic] which co-treated with epigallocatechin gallate] affects lipid catabolic process] which results in decreased abundance of Malondialdehyde, in Kidney (PMID 33410021)
- [[[sodium arsenite results in increased abundance of Arsenic] which co-treated with epigallocatechin gallate] affects lipid catabolic process] which results in decreased abundance of Malondialdehyde, in Lung (PMID 33410021)
- epigallocatechin gallate inhibits the reaction [Oleic Acid results in decreased lipid droplet formation], in NIH 3T3 Cells (PMID 16227197)
- epigallocatechin gallate results in increased lipid droplet formation, in NIH 3T3 Cells (PMID 16227197)
- [epigallocatechin gallate results in increased lipid droplet formation] which results in decreased very-low-density lipoprotein particle assembly, in Liver, Hepatocytes (PMID 16227197)
- epigallocatechin gallate inhibits the reaction [sodium arsenite results in increased lipid oxidation], in Cells (PMID 28365685)
- epigallocatechin gallate inhibits the reaction [[sodium arsenite results in increased lipid oxidation] which results in increased abundance of Malondialdehyde], in Cells (PMID 28365685)
- epigallocatechin gallate inhibits the reaction [Formaldehyde affects memory] (PMID 30395894)
- epigallocatechin gallate inhibits the reaction [[sodium arsenite results in increased abundance of Arsenic] which results in increased micronucleus organization], in Bone Marrow Cells (PMID 31350662)
- epigallocatechin gallate results in increased necrotic cell death, in Liver (PMID 29175576)
- epigallocatechin gallate results in increased negative regulation of apoptotic process, in Eye, Retina (PMID 39667565)
- epigallocatechin gallate inhibits the reaction [sodium arsenite results in increased negative regulation of B cell differentiation], in Spleen (PMID 28365685)
- epigallocatechin gallate inhibits the reaction [Alloxan results in increased negative regulation of catalase activity], in Liver (PMID 36309138)
- epigallocatechin gallate inhibits the reaction [Alloxan results in increased negative regulation of catalase activity], in Kidney (PMID 36309138)
- epigallocatechin gallate inhibits the reaction [Hydrogen Peroxide results in increased negative regulation of cell population proliferation], in Myocytes, Cardiac (PMID 34740634)
- epigallocatechin gallate results in increased negative regulation of cytosolic calcium ion concentration, in Heart Ventricles, Myocytes, Cardiac (PMID 27994558)
- epigallocatechin gallate inhibits the reaction [Alloxan results in increased negative regulation of glutathione peroxidase activity], in Liver (PMID 36309138)
- epigallocatechin gallate inhibits the reaction [Alloxan results in increased negative regulation of glutathione peroxidase activity], in Kidney (PMID 36309138)
- epigallocatechin gallate inhibits the reaction [Alloxan results in increased negative regulation of superoxide dismutase activity], in Liver (PMID 36309138)
- epigallocatechin gallate inhibits the reaction [Alloxan results in increased negative regulation of superoxide dismutase activity], in Kidney (PMID 36309138)
- epigallocatechin gallate inhibits the reaction [sodium arsenite results in increased negative regulation of T cell differentiation in thymus], in Thymus Gland, Thymocytes (PMID 28365685)
- epigallocatechin gallate inhibits the reaction [sodium arsenite results in increased negative regulation of T-helper cell differentiation], in Thymus Gland, Thymocytes (PMID 28365685)
- epigallocatechin gallate results in increased negative regulation of very-low-density lipoprotein particle clearance, in Blood (PMID 16227197)
- [epigallocatechin gallate results in increased expression of MPO protein] which results in increased neutrophil migration, in Uterus (PMID 35863485)
- epigallocatechin gallate inhibits the reaction [Hydrogen Peroxide results in increased positive regulation of apoptotic DNA fragmentation], in Myocytes, Cardiac (PMID 34740634)
- epigallocatechin gallate inhibits the reaction [sodium arsenite results in increased positive regulation of apoptotic process], in Thymus Gland, Thymocytes (PMID 28365685)
- epigallocatechin gallate inhibits the reaction [Hydrogen Peroxide results in increased positive regulation of autophagosome assembly], in Myocytes, Cardiac (PMID 34740634)
- epigallocatechin gallate inhibits the reaction [[Oxygen deficiency co-treated with Blood Glucose deficiency] results in increased positive regulation of autophagosome assembly], in Myocytes, Cardiac (PMID 34740634)
- epigallocatechin gallate inhibits the reaction [Hydrogen Peroxide results in increased positive regulation of cardiac muscle cell apoptotic process], in Myocytes, Cardiac (PMID 34740634)
- epigallocatechin gallate inhibits the reaction [Hydrogen Peroxide results in increased positive regulation of cytolysis], in Myocytes, Cardiac (PMID 34740634)
- epigallocatechin gallate inhibits the reaction [[Oxygen deficiency co-treated with Blood Glucose deficiency] results in increased positive regulation of cytolysis], in Myocytes, Cardiac (PMID 34740634)
- epigallocatechin gallate inhibits the reaction [sodium arsenite results in decreased positive regulation of mitochondrial membrane potential], in Thymus Gland, Thymocytes (PMID 28365685)
- epigallocatechin gallate inhibits the reaction [sodium arsenite results in increased positive regulation of nitric oxide biosynthetic process], in Serum (PMID 28365685)
- epigallocatechin gallate inhibits the reaction [[Chloroquine results in increased positive regulation of reactive oxygen species biosynthetic process] which results in increased abundance of Reactive Oxygen Species], in Ganglia, Spinal, Cell Line, Tumor (PMID 29402411)
- epigallocatechin gallate inhibits the reaction [[p-Methoxy-N-methylphenethylamine results in increased positive regulation of reactive oxygen species biosynthetic process] which results in increased abundance of Reactive Oxygen Species], in Ganglia, Spinal, Cell Line, Tumor (PMID 29402411)
- epigallocatechin gallate inhibits the reaction [sodium arsenite results in increased positive regulation of reactive oxygen species biosynthetic process], in Thymus Gland, Thymocytes (PMID 28365685)
- epigallocatechin gallate inhibits the reaction [MYBPC3 gene mutant form results in decreased positive regulation of relaxation of cardiac muscle], in Heart Ventricles, Myocytes, Cardiac, Myofibrils (PMID 27994558)
- epigallocatechin gallate results in increased positive regulation of relaxation of cardiac muscle, in Heart Ventricles, Myocytes, Cardiac, Myofibrils (PMID 27994558)
- epigallocatechin gallate inhibits the reaction [Alloxan results in increased positive regulation of response to oxidative stress], in Liver (PMID 36309138)
- epigallocatechin gallate inhibits the reaction [Alloxan results in increased positive regulation of response to oxidative stress], in Kidney (PMID 36309138)
- epigallocatechin gallate inhibits the reaction [sodium arsenite results in decreased positive regulation of superoxide dismutase activity], in Cells (PMID 28365685)
- epigallocatechin gallate inhibits the reaction [Hydrogen Peroxide results in increased protein lipidation involved in autophagosome assembly], in Myocytes, Cardiac (PMID 34740634)
- epigallocatechin gallate inhibits the reaction [[Oxygen deficiency co-treated with Blood Glucose deficiency] results in increased protein lipidation involved in autophagosome assembly], in Heart (PMID 34740634)
- epigallocatechin gallate inhibits the reaction [[sodium arsenite results in increased abundance of Arsenic] which results in increased protein oxidation], in Lung (PMID 33410021)
- epigallocatechin gallate inhibits the reaction [[sodium arsenite results in increased abundance of Arsenic] which results in increased protein oxidation], in Brain (PMID 33410021)
- epigallocatechin gallate inhibits the reaction [Lipopolysaccharides results in increased reactive oxygen species biosynthetic process], in Uterus (PMID 36056792)
- epigallocatechin gallate inhibits the reaction [[[sodium arsenite results in increased abundance of Arsenic] which affects reactive oxygen species metabolic process] which results in increased abundance of Reactive Oxygen Species], in Lymphocytes, Intracellular Space (PMID 31350662)
- epigallocatechin gallate inhibits the reaction [sodium arsenate affects regulation of mitochondrial membrane potential], in Spermatozoa (PMID 29040955)
- epigallocatechin gallate affects response to arsenic-containing substance, in Liver (PMID 37797956)
- epigallocatechin gallate affects response to arsenic-containing substance, in Kidney (PMID 37797956)
- epigallocatechin gallate affects response to arsenic-containing substance, in Blood (PMID 37797956)
- [epigallocatechin gallate affects response to arsenic-containing substance] which affects the abundance of Calcitriol, in Blood (PMID 37797956)
- [epigallocatechin gallate affects response to arsenic-containing substance] which results in increased abundance of Arsenic, in Liver (PMID 37797956)
- [epigallocatechin gallate affects response to arsenic-containing substance] which results in increased abundance of Arsenic, in Kidney (PMID 37797956)
- epigallocatechin gallate results in decreased response to calcium ion, in Heart Ventricles, Myocytes, Cardiac, Myofibrils (PMID 27994558)
- epigallocatechin gallate results in decreased response to ischemia, in Heart (PMID 34740634)
- epigallocatechin gallate inhibits the reaction [sodium arsenate results in decreased spermatogenesis], in Epididymis (PMID 29040955)
- epigallocatechin gallate inhibits the reaction [sodium arsenate results in decreased sperm motility], in Epididymis (PMID 29040955)
- epigallocatechin gallate inhibits the reaction [[sodium arsenite results in increased abundance of Arsenic] which results in decreased sperm motility], in Epididymis (PMID 33410021)
- epigallocatechin gallate inhibits the reaction [[sodium arsenite results in increased abundance of Arsenic] which results in decreased superoxide dismutase activity], in Testis (PMID 33410021)
- epigallocatechin gallate inhibits the reaction [[sodium arsenite results in increased abundance of Arsenic] which results in decreased superoxide dismutase activity], in Brain (PMID 33410021)
- epigallocatechin gallate inhibits the reaction [[sodium arsenite results in increased abundance of Arsenic] which results in decreased superoxide dismutase activity], in Liver (PMID 31350662)
- epigallocatechin gallate inhibits the reaction [[sodium arsenite results in increased abundance of Arsenic] which results in decreased superoxide dismutase activity], in Kidney (PMID 31350662)
- epigallocatechin gallate results in decreased superoxide dismutase activity, in Liver (PMID 25585349, 29175576)
- epigallocatechin gallate inhibits the reaction [sodium arsenate results in decreased testosterone biosynthetic process], in Serum (PMID 29040955)
- epigallocatechin gallate inhibits the reaction [[1,3-dichloro-2-propanol affects triglyceride metabolic process] which results in increased abundance of Triglycerides], in Serum (PMID 30092300)
- epigallocatechin gallate inhibits the reaction [[1,3-dichloro-2-propanol affects triglyceride metabolic process] which results in increased abundance of Triglycerides], in Liver (PMID 30092300)
- epigallocatechin gallate inhibits the reaction [Alloxan affects triglyceride metabolic process], in Serum (PMID 36309138)
